Organism: Salmonella dublin (strain CT_02021853)

Sub-pathway: phosphatidylethanolamine from CDP-diacylglycerol
Step 2 of 2: Phosphatidylserine decarboxylase proenzyme, gene psd (SeD_A4745), UniProt B5FRL8, EC 4.1.1.65
  a 1,2-diacyl-sn-glycero-3-phospho-L-serine + H(+) = a 1,2-diacyl-sn-glycero-3-phosphoethanolamine + CO2 [RHEA:20828]
  Cofactors: pyruvate
  Location: Cell membrane; Peripheral membrane protein
  Function: Catalyzes the formation of phosphatidylethanolamine (PtdEtn) from phosphatidylserine (PtdSer).
  Evidence for the pathway: by sequence model

Pathway: phosphatidylethanolamine biosynthesis (phospholipid metabolism) in Salmonella dublin (strain CT_02021853).
